enviPath rule p-Aminobenzoate derivative + p-Hydroxybenzoate derivative > 1-Hydroxy-4-aminobenzenoid + 1,4-Dihydroxybenzenoid: [#8-]-[#6](=O)-[c:1]1[c:6][c:7]([H])[c:8](-[#7H2,#8H1:9])[c:10]([H])[c:11]1>>[#8]([H])-[c:1]1[c:6][c:7]([H])[c:8](-[#7H2,#8H1:9])[c:10]([H])[c:11]1

[#8-]-[#6](=O)-[c:1]1[c:6][c:7]([H])[c:8](-[#7H2,#8H1:9])[c:10]([H])[c:11]1
[#8]([H])-[c:1]1[c:6][c:7]([H])[c:8](-[#7H2,#8H1:9])[c:10]([H])[c:11]1